Type: protein
Organism: Homo sapiens

Curated causal relations that act on it:
SLIT1 (Slit homolog 1 protein) up-regulates [this protein] by binding.
  Evidence (PMID 10364234; Homo sapiens, neuron, brain): Slit family proteins are functional ligands of [this protein] in nervous tissue and suggest that their interactions may be critical for certain stages of central nervous system histogenesis.

SLIT2 (Slit homolog 2 protein) up-regulates [this protein] by binding.
  Evidence (PMID 10364234; Homo sapiens, neuron, brain): Slit family proteins are functional ligands of [this protein] in nervous tissue and suggest that their interactions may be critical for certain stages of central nervous system histogenesis.

Regulated entity: GPC1
Identifier: P35052
Protein name: Glypican-1